Chlorophyllide b (cpd16355) in ModelSEED biochemistry

formula C35H31MgN4O6, charge -1, mass 627.0; SMILES C=CC1:C(C):C2:C:C3:[N]4->[Mg]56[N]:2:C:1:C:C1:C(C=O):C(CC):C(:C:C2:C(C):C7:C(:C(:C:4[C@@H](CCC(=O)[O-])[C@@H]3C)C(C(=O)OC)C7=O):[N]:25):[N]:1~6; InChIKey IOTDPRMBFRVWOP-YIFOUHTJSA-M

KEGG C16541; MetaCyc CPD-7014; BiGG chldb

Formed in:
- NADPH + O2 + H+ + 7-Hydroxychlorophyllide a => 2 H2O + NADP + Chlorophyllide b (rxn11738, EC 1.13.12.14, 1.14.13.122)
- NAD + 7-Hydroxychlorophyllide a <=> NADH + H+ + Chlorophyllide b (rxn14031, EC 1.1.1.294)
- NADP + 7-Hydroxychlorophyllide a <=> NADPH + H+ + Chlorophyllide b (rxn14224, EC 1.1.1.294)
- H2O + Chlorophyll b <=> H+ + Phytol + Chlorophyllide b (rxn15938, EC 3.1.1.14)
- 2 NADPH + 2 O2 + 2 H+ + Chlorophyllide => 3 H2O + 2 NADP + Chlorophyllide b (rxn23645, EC 1.14.13.122)
- NADPH + O2 + 7-Hydroxychlorophyllide a <=> NADP + Chlorophyllide b (rxn30916)
- NADPH + O2 + H+ + 7-hydroxy-chlorophyllide a <=> 2 H2O + NADP + Chlorophyllide b (rxn31986)
- O2 + Chlorophyllide => H2O + Chlorophyllide b (rxn35385)
- 71-dihydroxychlorophyllide a <=> H2O + Chlorophyllide b (rxn44721)
Consumed in:
- H+ + Phytyl diphosphate + Chlorophyllide b <=> PPi + Chlorophyll b (rxn15937, EC 2.5.1.-, 2.5.1.62)
- H+ + Geranylgeranyl diphosphate + Chlorophyllide b <=> PPi + geranylgeranyl-chlorophyll b (rxn24366, EC 2.5.1.-)
- Geranylgeranyl diphosphate + Chlorophyllide b <=> PPi + H+ + geranylgeranyl-Chlorophyllide b (rxn35382)